RHEA:21588: N-acetyl-gamma-glutamyl-phosphate reductase (part 2 of 2)

- Methanococcus maripaludis (strain C7 / ATCC BAA-1331): argC, N-acetyl-gamma-glutamyl-phosphate reductase (A6VIA5; by sequence model)
- Methanococcus maripaludis (strain DSM 14266 / JCM 13030 / NBRC 101832 / S2 / LL): argC, N-acetyl-gamma-glutamyl-phosphate reductase (Q6M102; by sequence model)
- Methanococcus vannielii (strain ATCC 35089 / DSM 1224 / JCM 13029 / OCM 148 / SB): argC, N-acetyl-gamma-glutamyl-phosphate reductase (A6UR99; by sequence model)
- Methanocorpusculum labreanum (strain ATCC 43576 / DSM 4855 / Z): argC, N-acetyl-gamma-glutamyl-phosphate reductase (A2STZ4; by sequence model)
- Methanoculleus marisnigri (strain ATCC 35101 / DSM 1498 / JR1): argC, N-acetyl-gamma-glutamyl-phosphate reductase (A3CRT6; by sequence model)
- Methanopyrus kandleri (strain AV19 / DSM 6324 / JCM 9639 / NBRC 100938): argC, N-acetyl-gamma-glutamyl-phosphate reductase (Q8TWF8; by sequence model)
- Methanoregula boonei (strain DSM 21154 / JCM 14090 / 6A8): argC, N-acetyl-gamma-glutamyl-phosphate reductase (A7I4D1; by sequence model)
- Methanosarcina acetivorans (strain ATCC 35395 / DSM 2834 / JCM 12185 / C2A): argC, N-acetyl-gamma-glutamyl-phosphate reductase (Q8TK53; by sequence model)
- Methanosarcina barkeri (strain Fusaro / DSM 804): argC, N-acetyl-gamma-glutamyl-phosphate reductase (Q46B07; by sequence model)
- Methanosarcina mazei (strain ATCC BAA-159 / DSM 3647 / Goe1 / Go1 / JCM 11833 / OCM 88) (Methanosarcina frisia): argC, N-acetyl-gamma-glutamyl-phosphate reductase (Q8PZL6; by sequence model)
- Methanosphaera stadtmanae (strain ATCC 43021 / DSM 3091 / JCM 11832 / MCB-3): argC, N-acetyl-gamma-glutamyl-phosphate reductase (Q2NGV2; by sequence model)
- Methanosphaerula palustris (strain ATCC BAA-1556 / DSM 19958 / E1-9c): argC, N-acetyl-gamma-glutamyl-phosphate reductase (B8GFN1; by sequence model)
- Methanothermobacter thermautotrophicus (strain ATCC 29096 / DSM 1053 / JCM 10044 / NBRC 100330 / Delta H) (Methanobacterium thermoautotrophicum): argC, N-acetyl-gamma-glutamyl-phosphate reductase (O26934; by sequence model)
- Methanothrix thermoacetophila (strain DSM 6194 / JCM 14653 / NBRC 101360 / PT) (Methanosaeta thermophila): argC, N-acetyl-gamma-glutamyl-phosphate reductase (A0B6F6; by sequence model)
- Methylacidiphilum infernorum (isolate V4) (Methylokorus infernorum (strain V4)): argC, N-acetyl-gamma-glutamyl-phosphate reductase (B3E0U0; by sequence model)
- Methylobacterium sp. (strain 4-46): argC, N-acetyl-gamma-glutamyl-phosphate reductase (B0UPC4; by sequence model)
- Micrococcus luteus (strain ATCC 4698 / DSM 20030 / JCM 1464 / CCM 169 / CCUG 5858 / IAM 1056 / NBRC 3333 / NCIMB 9278 / NCTC 2665 / VKM Ac-2230) (Micrococcus lysodeikticus): argC, N-acetyl-gamma-glutamyl-phosphate reductase (C5CAN3; by sequence model)
- Microcystis aeruginosa (strain NIES-843 / IAM M-2473): argC, N-acetyl-gamma-glutamyl-phosphate reductase (B0JXE8; by sequence model)
- Moorella thermoacetica (strain ATCC 39073 / JCM 9320): argC, N-acetyl-gamma-glutamyl-phosphate reductase (Q2RG62; by sequence model)
- Moritella abyssi: argC, N-acetyl-gamma-glutamyl-phosphate reductase (Q9K4Z1; by sequence model)
- Moritella profunda: argC, N-acetyl-gamma-glutamyl-phosphate reductase (Q9K4Z6; by sequence model)
- Mycobacterium avium (strain 104): argC, N-acetyl-gamma-glutamyl-phosphate reductase (A0QHB4; by sequence model)
- Mycobacterium bovis (strain ATCC BAA-935 / AF2122/97): argC, N-acetyl-gamma-glutamyl-phosphate reductase (P63563; by sequence model)
- Mycobacterium bovis (strain BCG / Pasteur 1173P2): argC, N-acetyl-gamma-glutamyl-phosphate reductase (A1KJ69; by sequence model)
- Mycobacterium bovis (strain BCG / Tokyo 172 / ATCC 35737 / TMC 1019): argC, N-acetyl-gamma-glutamyl-phosphate reductase (C1ANS5; by sequence model)
- Mycobacterium leprae (strain Br4923): argC, N-acetyl-gamma-glutamyl-phosphate reductase (B8ZRK2; by sequence model)
- Mycobacterium leprae (strain TN): argC, N-acetyl-gamma-glutamyl-phosphate reductase (Q9CC15; by sequence model)
- Mycobacterium tuberculosis (strain ATCC 25177 / H37Ra): argC, N-acetyl-gamma-glutamyl-phosphate reductase (A5U309; by sequence model)
- Mycobacterium tuberculosis (strain ATCC 25618 / H37Rv): argC, N-acetyl-gamma-glutamyl-phosphate reductase (P9WPZ9; by sequence model)
- Mycobacterium tuberculosis (strain CDC 1551 / Oshkosh): argC, N-acetyl-gamma-glutamyl-phosphate reductase (P9WPZ8; by sequence model)
- Mycobacteroides abscessus (strain ATCC 19977 / DSM 44196 / CCUG 20993 / CIP 104536 / JCM 13569 / NCTC 13031 / TMC 1543 / L948) (Mycobacterium abscessus): argC, N-acetyl-gamma-glutamyl-phosphate reductase (B1MAZ6; by sequence model)
- Mycolicibacterium paratuberculosis (strain ATCC BAA-968 / K-10) (Mycobacterium paratuberculosis): argC, N-acetyl-gamma-glutamyl-phosphate reductase (Q740I9; by sequence model)
- Neisseria gonorrhoeae (strain ATCC 700825 / FA 1090): argC, N-acetyl-gamma-glutamyl-phosphate reductase (Q5FAA9; by sequence model)
- Neisseria gonorrhoeae (strain NCCP11945): argC, N-acetyl-gamma-glutamyl-phosphate reductase (B4RQ50; by sequence model)
- Neisseria meningitidis serogroup A / serotype 4A (strain DSM 15465 / Z2491): argC, N-acetyl-gamma-glutamyl-phosphate reductase (Q9JVU6; by sequence model)
- Neisseria meningitidis serogroup B (strain ATCC BAA-335 / MC58): argC, N-acetyl-gamma-glutamyl-phosphate reductase (Q9JY18; by sequence model)
- Neisseria meningitidis serogroup C (strain 053442): argC, N-acetyl-gamma-glutamyl-phosphate reductase (A9M1W9; by sequence model)
- Neisseria meningitidis serogroup C / serotype 2a (strain ATCC 700532 / DSM 15464 / FAM18): argC, N-acetyl-gamma-glutamyl-phosphate reductase (A1KSA9; by sequence model)
- Neurospora crassa (strain ATCC 24698 / 74-OR23-1A / CBS 708.71 / DSM 1257 / FGSC 987): arg-6, Protein arg-6, mitochondrial (P54898)
- Nitrosococcus oceani (strain ATCC 19707 / BCRC 17464 / JCM 30415 / NCIMB 11848 / C-107): argC, N-acetyl-gamma-glutamyl-phosphate reductase (Q3JC91; by sequence model)
- Nitrosomonas europaea (strain ATCC 19718 / CIP 103999 / KCTC 2705 / NBRC 14298): argC, N-acetyl-gamma-glutamyl-phosphate reductase (Q82UK2; by sequence model)
- Nitrosomonas eutropha (strain DSM 101675 / C91 / Nm57): argC, N-acetyl-gamma-glutamyl-phosphate reductase (Q0AHZ8; by sequence model)
- Nitrosospira multiformis (strain ATCC 25196 / NCIMB 11849 / C 71): argC, N-acetyl-gamma-glutamyl-phosphate reductase (Q2YBK4; by sequence model)
- Nostoc ellipsosporum: argC, N-acetyl-gamma-glutamyl-phosphate reductase (O87890; by sequence model)
- Nostoc sp. (strain PCC 7120 / SAG 25.82 / UTEX 2576): argC2, N-acetyl-gamma-glutamyl-phosphate reductase 2 (P54894; by sequence model); argC1, N-acetyl-gamma-glutamyl-phosphate reductase 1 (Q8YRB1; by sequence model)
- Oceanobacillus iheyensis (strain DSM 14371 / CIP 107618 / JCM 11309 / KCTC 3954 / HTE831): argC, N-acetyl-gamma-glutamyl-phosphate reductase (Q8CUN2; by sequence model)
- Oryza sativa subsp. japonica (Rice): Os03g0617900, Probable N-acetyl-gamma-glutamyl-phosphate reductase, chloroplastic (Q6AV34)
- Paenarthrobacter aurescens (strain TC1): argC, N-acetyl-gamma-glutamyl-phosphate reductase (A1R585; by sequence model)
- Parabacteroides distasonis (strain ATCC 8503 / DSM 20701 / CIP 104284 / JCM 5825 / NCTC 11152): argC, N-acetyl-gamma-glutamyl-phosphate reductase (A6L849; by sequence model)
- Paracoccus denitrificans (strain Pd 1222): argC, N-acetyl-gamma-glutamyl-phosphate reductase (A1B2K9; by sequence model)
- Parasynechococcus marenigrum (strain WH8102): argC, N-acetyl-gamma-glutamyl-phosphate reductase (Q7U6S4; by sequence model)
- Pasteurella multocida (strain Pm70): argC, N-acetyl-gamma-glutamyl-phosphate reductase (P57907; by sequence model)
- Pectobacterium atrosepticum (strain SCRI 1043 / ATCC BAA-672) (Erwinia carotovora subsp. atroseptica): argC, N-acetyl-gamma-glutamyl-phosphate reductase (Q6DAR1; by sequence model)
- Pectobacterium carotovorum subsp. carotovorum (strain PC1): argC, N-acetyl-gamma-glutamyl-phosphate reductase (C6DI81; by sequence model)
- Pelobacter propionicus (strain DSM 2379 / NBRC 103807 / OttBd1): argC, N-acetyl-gamma-glutamyl-phosphate reductase (A1ATK5; by sequence model)
- Pelodictyon phaeoclathratiforme (strain DSM 5477 / BU-1): argC, N-acetyl-gamma-glutamyl-phosphate reductase (B4S9V0; by sequence model)
- Pelotomaculum thermopropionicum (strain DSM 13744 / JCM 10971 / SI): argC, N-acetyl-gamma-glutamyl-phosphate reductase (A5D504; by sequence model)
- Phocaeicola vulgatus (strain ATCC 8482 / DSM 1447 / JCM 5826 / CCUG 4940 / NBRC 14291 / NCTC 11154) (Bacteroides vulgatus): argC, N-acetyl-gamma-glutamyl-phosphate reductase (A6KXY5; by sequence model)
- Photorhabdus laumondii subsp. laumondii (strain DSM 15139 / CIP 105565 / TT01) (Photorhabdus luminescens subsp. laumondii): argC, N-acetyl-gamma-glutamyl-phosphate reductase (Q7MYD6; by sequence model)
- Picosynechococcus sp. (strain ATCC 27264 / PCC 7002 / PR-6) (Agmenellum quadruplicatum): argC, N-acetyl-gamma-glutamyl-phosphate reductase (B1XIA1; by sequence model)
- Polynucleobacter asymbioticus (strain DSM 18221 / CIP 109841 / QLW-P1DMWA-1) (Polynucleobacter necessarius subsp. asymbioticus): argC, N-acetyl-gamma-glutamyl-phosphate reductase (A4T032; by sequence model)
- Prochlorococcus marinus (strain AS9601): argC, N-acetyl-gamma-glutamyl-phosphate reductase (A2BR42; by sequence model)
- Prochlorococcus marinus (strain MIT 9211): argC, N-acetyl-gamma-glutamyl-phosphate reductase (A9BAE1; by sequence model)
- Prochlorococcus marinus (strain MIT 9215): argC, N-acetyl-gamma-glutamyl-phosphate reductase (A8G4T4; by sequence model)
- Prochlorococcus marinus (strain MIT 9301): argC, N-acetyl-gamma-glutamyl-phosphate reductase (A3PCW5; by sequence model)
- Prochlorococcus marinus (strain MIT 9312): argC, N-acetyl-gamma-glutamyl-phosphate reductase (Q31AX7; by sequence model)
- Prochlorococcus marinus (strain MIT 9313): argC, N-acetyl-gamma-glutamyl-phosphate reductase (Q7V7N1; by sequence model)
- Prochlorococcus marinus (strain MIT 9515): argC, N-acetyl-gamma-glutamyl-phosphate reductase (A2BWM0; by sequence model)
- Prochlorococcus marinus (strain NATL1A): argC, N-acetyl-gamma-glutamyl-phosphate reductase (A2C239; by sequence model)
- Prochlorococcus marinus (strain NATL2A): argC, N-acetyl-gamma-glutamyl-phosphate reductase (Q46L18; by sequence model)
- Prochlorococcus marinus (strain SARG / CCMP1375 / SS120): argC, N-acetyl-gamma-glutamyl-phosphate reductase (Q7VBZ8; by sequence model)
- Prochlorococcus marinus subsp. pastoris (strain CCMP1986 / NIES-2087 / MED4): argC, N-acetyl-gamma-glutamyl-phosphate reductase (Q7V1H9; by sequence model)
- Pseudarthrobacter chlorophenolicus (strain ATCC 700700 / DSM 12829 / CIP 107037 / JCM 12360 / KCTC 9906 / NCIMB 13794 / A6) (Arthrobacter chlorophenolicus): argC, N-acetyl-gamma-glutamyl-phosphate reductase (B8HGC3; by sequence model)
- Pseudoalteromonas atlantica (strain T6c / ATCC BAA-1087): argC, N-acetyl-gamma-glutamyl-phosphate reductase (Q15X80; by sequence model)
- Pseudomonas aeruginosa (strain ATCC 15692 / DSM 22644 / CIP 104116 / JCM 14847 / LMG 12228 / 1C / PRS 101 / PAO1): argC, N-acetyl-gamma-glutamyl-phosphate reductase (Q9I5Q9; by sequence model)
- Pseudomonas aeruginosa (strain LESB58): argC, N-acetyl-gamma-glutamyl-phosphate reductase (B7V620; by sequence model)
- Pseudomonas aeruginosa (strain UCBPP-PA14): argC, N-acetyl-gamma-glutamyl-phosphate reductase (Q02TA4; by sequence model)
- Pseudomonas entomophila (strain DSM 28517 / CCUG 61470 / CECT 7985 / L48): argC, N-acetyl-gamma-glutamyl-phosphate reductase (Q1IFY8; by sequence model)
- Pseudomonas fluorescens (strain Pf0-1): argC, N-acetyl-gamma-glutamyl-phosphate reductase (Q3K5W5; by sequence model)
- Pseudomonas fluorescens (strain SBW25): argC, N-acetyl-gamma-glutamyl-phosphate reductase (C3K2Z7; by sequence model)
- Pseudomonas paraeruginosa (strain DSM 24068 / PA7) (Pseudomonas aeruginosa (strain PA7)): argC, N-acetyl-gamma-glutamyl-phosphate reductase (A6UZG3; by sequence model)
- Pseudomonas putida (strain ATCC 47054 / DSM 6125 / CFBP 8728 / NCIMB 11950 / KT2440): argC2, N-acetyl-gamma-glutamyl-phosphate reductase 2 (P59308; by sequence model); argC1, N-acetyl-gamma-glutamyl-phosphate reductase 1 (Q88QQ6; by sequence model)
- Pseudomonas putida (strain ATCC 700007 / DSM 6899 / JCM 31910 / BCRC 17059 / LMG 24140 / F1): argC, N-acetyl-gamma-glutamyl-phosphate reductase (A5VXM5; by sequence model)
- Pseudomonas putida (strain GB-1): argC, N-acetyl-gamma-glutamyl-phosphate reductase (B0KK45; by sequence model)
- Pseudomonas putida (strain W619): argC, N-acetyl-gamma-glutamyl-phosphate reductase (B1JE24; by sequence model)
- Pseudomonas savastanoi pv. phaseolicola (strain 1448A / Race 6) (Pseudomonas syringae pv. phaseolicola (strain 1448A / Race 6)): argC, N-acetyl-gamma-glutamyl-phosphate reductase (Q48NN7; by sequence model)
- Pseudomonas syringae pv. syringae (strain B728a): argC, N-acetyl-gamma-glutamyl-phosphate reductase (Q4ZMM3; by sequence model)
- Pseudomonas syringae pv. tomato (strain ATCC BAA-871 / DC3000): argC, N-acetyl-gamma-glutamyl-phosphate reductase (Q889Z3; by sequence model)
- Pseudothermotoga lettingae (strain ATCC BAA-301 / DSM 14385 / NBRC 107922 / TMO) (Thermotoga lettingae): argC, N-acetyl-gamma-glutamyl-phosphate reductase (A8F448; by sequence model)
- Psychrobacter arcticus (strain DSM 17307 / VKM B-2377 / 273-4): argC, N-acetyl-gamma-glutamyl-phosphate reductase (Q4FRK9; by sequence model)
- Psychrobacter cryohalolentis (strain ATCC BAA-1226 / DSM 17306 / VKM B-2378 / K5): argC, N-acetyl-gamma-glutamyl-phosphate reductase (Q1QA46; by sequence model)
- Psychrobacter sp. (strain PRwf-1): argC, N-acetyl-gamma-glutamyl-phosphate reductase (A5WFU8; by sequence model)
- Ralstonia nicotianae (strain ATCC BAA-1114 / GMI1000) (Ralstonia solanacearum): argC, N-acetyl-gamma-glutamyl-phosphate reductase (Q8Y339; by sequence model)
- Renibacterium salmoninarum (strain ATCC 33209 / DSM 20767 / JCM 11484 / NBRC 15589 / NCIMB 2235): argC, N-acetyl-gamma-glutamyl-phosphate reductase (A9WQ84; by sequence model)
- Rhizobium etli: argC, N-acetyl-gamma-glutamyl-phosphate reductase (Q9AKR8; by sequence model)
- Rhizobium etli (strain ATCC 51251 / DSM 11541 / JCM 21823 / NBRC 15573 / CFN 42): argC, N-acetyl-gamma-glutamyl-phosphate reductase (Q2K9W7; by sequence model)
- Rhizobium etli (strain CIAT 652): argC, N-acetyl-gamma-glutamyl-phosphate reductase (B3PVH2; by sequence model)
- Rhizobium johnstonii (strain DSM 114642 / LMG 32736 / 3841) (Rhizobium leguminosarum bv. viciae): argC, N-acetyl-gamma-glutamyl-phosphate reductase (Q1MIP7; by sequence model)
- Rhizobium leguminosarum bv. trifolii (strain WSM2304): argC, N-acetyl-gamma-glutamyl-phosphate reductase (B5ZXZ1; by sequence model)
- Rhizobium meliloti (strain 1021) (Ensifer meliloti) (Sinorhizobium meliloti): argC, N-acetyl-gamma-glutamyl-phosphate reductase (Q92QR7; by sequence model)
- Rhizobium rhizogenes (strain K84 / ATCC BAA-868) (Agrobacterium radiobacter): argC, N-acetyl-gamma-glutamyl-phosphate reductase (B9JD13; by sequence model)
- Rhodobacter capsulatus (strain ATCC BAA-309 / NBRC 16581 / SB1003): argC, N-acetyl-gamma-glutamyl-phosphate reductase (Q9LA02; by sequence model)
- Rhodopirellula baltica (strain DSM 10527 / NCIMB 13988 / SH1): argC, N-acetyl-gamma-glutamyl-phosphate reductase (Q7UVL4; by sequence model)
- Rhodospirillum rubrum (strain ATCC 11170 / ATH 1.1.1 / DSM 467 / LMG 4362 / NCIMB 8255 / S1): argC, N-acetyl-gamma-glutamyl-phosphate reductase (Q2RRM4; by sequence model)
- Rippkaea orientalis (strain PCC 8801 / RF-1) (Cyanothece sp. (strain PCC 8801)): argC, N-acetyl-gamma-glutamyl-phosphate reductase (B7JY20; by sequence model)
- Roseobacter denitrificans (strain ATCC 33942 / OCh 114) (Erythrobacter sp. (strain OCh 114)) (Roseobacter denitrificans): argC, N-acetyl-gamma-glutamyl-phosphate reductase (Q163W4; by sequence model)
- Rubrobacter xylanophilus (strain DSM 9941 / JCM 11954 / NBRC 16129 / PRD-1): argC, N-acetyl-gamma-glutamyl-phosphate reductase (Q1AS32; by sequence model)
- Ruegeria pomeroyi (strain ATCC 700808 / DSM 15171 / DSS-3) (Silicibacter pomeroyi): argC, N-acetyl-gamma-glutamyl-phosphate reductase (Q5LS92; by sequence model)
- Ruegeria sp. (strain TM1040) (Silicibacter sp.): argC, N-acetyl-gamma-glutamyl-phosphate reductase (Q1GHL0; by sequence model)
- Ruthia magnifica subsp. Calyptogena magnifica: argC, N-acetyl-gamma-glutamyl-phosphate reductase (A1AXV8; by sequence model)
- Saccharophagus degradans (strain 2-40 / ATCC 43961 / DSM 17024): argC, N-acetyl-gamma-glutamyl-phosphate reductase (Q21MI4; by sequence model)
- Saccharopolyspora erythraea (strain ATCC 11635 / DSM 40517 / JCM 4748 / NBRC 13426 / NCIMB 8594 / NRRL 2338): argC, N-acetyl-gamma-glutamyl-phosphate reductase (A4FKC8; by sequence model)
- Salinispora arenicola (strain CNS-205): argC, N-acetyl-gamma-glutamyl-phosphate reductase (A8LY49; by sequence model)
- Salinispora tropica (strain ATCC BAA-916 / DSM 44818 / JCM 13857 / NBRC 105044 / CNB-440): argC, N-acetyl-gamma-glutamyl-phosphate reductase (A4X650; by sequence model)
- Salmonella paratyphi A (strain ATCC 9150 / SARB42): argC, N-acetyl-gamma-glutamyl-phosphate reductase (Q5PK75; by sequence model)
- Salmonella typhi: argC, N-acetyl-gamma-glutamyl-phosphate reductase (Q8Z309; by sequence model)
- Salmonella typhimurium (strain LT2 / SGSC1412 / ATCC 700720): argC, N-acetyl-gamma-glutamyl-phosphate reductase (Q8ZKL8; by sequence model)
- Shewanella baltica (strain OS155 / ATCC BAA-1091): argC, N-acetyl-gamma-glutamyl-phosphate reductase (A3DA26; by sequence model)
- Shewanella baltica (strain OS185): argC, N-acetyl-gamma-glutamyl-phosphate reductase (A6WTS3; by sequence model)
- Shewanella baltica (strain OS195): argC, N-acetyl-gamma-glutamyl-phosphate reductase (A9KTZ0; by sequence model)
- Shewanella baltica (strain OS223): argC, N-acetyl-gamma-glutamyl-phosphate reductase (B8EBG3; by sequence model)
- Shewanella denitrificans (strain OS217 / ATCC BAA-1090 / DSM 15013): argC, N-acetyl-gamma-glutamyl-phosphate reductase (Q12SN0; by sequence model)
- Shewanella frigidimarina (strain NCIMB 400): argC, N-acetyl-gamma-glutamyl-phosphate reductase (Q089L1; by sequence model)
- Shewanella halifaxensis (strain HAW-EB4): argC, N-acetyl-gamma-glutamyl-phosphate reductase (B0TL88; by sequence model)
- Shewanella loihica (strain ATCC BAA-1088 / PV-4): argC, N-acetyl-gamma-glutamyl-phosphate reductase (A3Q9C6; by sequence model)
- Shewanella oneidensis (strain ATCC 700550 / JCM 31522 / CIP 106686 / LMG 19005 / NCIMB 14063 / MR-1): argC, N-acetyl-gamma-glutamyl-phosphate reductase (P59309; by sequence model)
- Shewanella pealeana (strain ATCC 700345 / ANG-SQ1): argC, N-acetyl-gamma-glutamyl-phosphate reductase (A8GZ18; by sequence model)
- Shewanella piezotolerans (strain WP3 / JCM 13877): argC, N-acetyl-gamma-glutamyl-phosphate reductase (B8CNH7; by sequence model)
- Shewanella sediminis (strain HAW-EB3): argC, N-acetyl-gamma-glutamyl-phosphate reductase (A8G1A7; by sequence model)
- Shewanella sp. (strain ANA-3): argC, N-acetyl-gamma-glutamyl-phosphate reductase (A0L254; by sequence model)
- Shewanella sp. (strain MR-4): argC, N-acetyl-gamma-glutamyl-phosphate reductase (Q0HDU5; by sequence model)
- Shewanella sp. (strain MR-7): argC, N-acetyl-gamma-glutamyl-phosphate reductase (Q0I064; by sequence model)
- Shewanella woodyi (strain ATCC 51908 / MS32): argC, N-acetyl-gamma-glutamyl-phosphate reductase (B1KND3; by sequence model)
- Shigella flexneri: argC, N-acetyl-gamma-glutamyl-phosphate reductase (P59310; by sequence model)
- Shouchella clausii (strain KSM-K16) (Alkalihalobacillus clausii): argC, N-acetyl-gamma-glutamyl-phosphate reductase (Q5WEW7; by sequence model)
- Sinorhizobium fredii (strain NBRC 101917 / NGR234): argC, N-acetyl-gamma-glutamyl-phosphate reductase (C3MA29; by sequence model)
- Sinorhizobium medicae (strain WSM419) (Ensifer medicae): argC, N-acetyl-gamma-glutamyl-phosphate reductase (A6U7T4; by sequence model)
- Staphylococcus aureus (strain COL): argC, N-acetyl-gamma-glutamyl-phosphate reductase (Q5HJI9; by sequence model)
- Staphylococcus aureus (strain MRSA252): argC, N-acetyl-gamma-glutamyl-phosphate reductase (Q6GKC2; by sequence model)
- Staphylococcus aureus (strain MSSA476): argC, N-acetyl-gamma-glutamyl-phosphate reductase (Q6GCU2; by sequence model)
- Staphylococcus aureus (strain MW2): argC, N-acetyl-gamma-glutamyl-phosphate reductase (Q8NYM6; by sequence model)
- Staphylococcus aureus (strain Mu3 / ATCC 700698): argC, N-acetyl-gamma-glutamyl-phosphate reductase (A7WXH5; by sequence model)
- Staphylococcus aureus (strain Mu50 / ATCC 700699): argC, N-acetyl-gamma-glutamyl-phosphate reductase (P63564; by sequence model)
- Staphylococcus aureus (strain N315): argC, N-acetyl-gamma-glutamyl-phosphate reductase (P63565; by sequence model)
- Staphylococcus aureus (strain NCTC 8325 / PS 47): argC, N-acetyl-gamma-glutamyl-phosphate reductase (Q2G1H4; by sequence model)
- Staphylococcus aureus (strain USA300): argC, N-acetyl-gamma-glutamyl-phosphate reductase (Q2FK78; by sequence model)
- Staphylococcus epidermidis (strain ATCC 12228 / FDA PCI 1200): argC, N-acetyl-gamma-glutamyl-phosphate reductase (Q8CP35; by sequence model)
- Staphylococcus epidermidis (strain ATCC 35984 / DSM 28319 / BCRC 17069 / CCUG 31568 / BM 3577 / RP62A): argC, N-acetyl-gamma-glutamyl-phosphate reductase (Q5HP21; by sequence model)
- Staphylococcus saprophyticus subsp. saprophyticus (strain ATCC 15305 / DSM 20229 / NCIMB 8711 / NCTC 7292 / S-41): argC, N-acetyl-gamma-glutamyl-phosphate reductase (Q4A0N1; by sequence model)
- Stenotrophomonas maltophilia (strain K279a): argC, N-acetyl-gamma-glutamyl-phosphate reductase (B2FMD7; by sequence model)
- Stenotrophomonas maltophilia (strain R551-3): argC, N-acetyl-gamma-glutamyl-phosphate reductase (B4SQ93; by sequence model)
- Streptococcus gordonii (strain Challis / ATCC 35105 / BCRC 15272 / CH1 / DL1 / V288): argC, N-acetyl-gamma-glutamyl-phosphate reductase (A8AYI7; by sequence model)
- Streptococcus mutans serotype c (strain ATCC 700610 / UA159): argC, N-acetyl-gamma-glutamyl-phosphate reductase (P59311; by sequence model)
- Streptococcus sanguinis (strain SK36): argC, N-acetyl-gamma-glutamyl-phosphate reductase (A3CLY4; by sequence model)
- Streptococcus thermophilus (strain ATCC BAA-250 / LMG 18311): argC, N-acetyl-gamma-glutamyl-phosphate reductase (Q5M5L1; by sequence model)
- Streptococcus thermophilus (strain ATCC BAA-491 / LMD-9): argC, N-acetyl-gamma-glutamyl-phosphate reductase (Q03LZ4; by sequence model)
- Streptococcus thermophilus (strain CNRZ 1066): argC, N-acetyl-gamma-glutamyl-phosphate reductase (Q5M123; by sequence model)
- Streptomyces avermitilis (strain ATCC 31267 / DSM 46492 / JCM 5070 / NBRC 14893 / NCIMB 12804 / NRRL 8165 / MA-4680): argC, N-acetyl-gamma-glutamyl-phosphate reductase (Q828A6; by sequence model)
- Streptomyces clavuligerus: argC, N-acetyl-gamma-glutamyl-phosphate reductase (P54896; by sequence model)
- Streptomyces coelicolor (strain ATCC BAA-471 / A3(2) / M145): argC, N-acetyl-gamma-glutamyl-phosphate reductase (P54895; by sequence model)
- Sulfurimonas denitrificans (strain ATCC 33889 / DSM 1251) (Thiomicrospira denitrificans (strain ATCC 33889 / DSM 1251)): argC, N-acetyl-gamma-glutamyl-phosphate reductase (Q30QC1; by sequence model)
- Sulfurovum sp. (strain NBC37-1): argC, N-acetyl-gamma-glutamyl-phosphate reductase (A6Q9U8; by sequence model)
- Symbiobacterium thermophilum (strain DSM 24528 / JCM 14929 / IAM 14863 / T): argC, N-acetyl-gamma-glutamyl-phosphate reductase (Q67KC3; by sequence model)
- Synechococcus elongatus (strain ATCC 33912 / PCC 7942 / FACHB-805) (Anacystis nidulans R2): argC, N-acetyl-gamma-glutamyl-phosphate reductase (Q31NA6; by sequence model)
- Synechococcus sp. (strain ATCC 27144 / PCC 6301 / SAUG 1402/1) (Anacystis nidulans): argC, N-acetyl-gamma-glutamyl-phosphate reductase (Q5N5V5; by sequence model)
- Synechococcus sp. (strain CC9605): argC, N-acetyl-gamma-glutamyl-phosphate reductase (Q3AJT9; by sequence model)
- Synechocystis sp. (strain ATCC 27184 / PCC 6803 / Kazusa): argC, N-acetyl-gamma-glutamyl-phosphate reductase (P54899; by sequence model)
- Syntrophobacter fumaroxidans (strain DSM 10017 / MPOB): argC, N-acetyl-gamma-glutamyl-phosphate reductase (A0LIV2; by sequence model)
- Syntrophotalea carbinolica (strain DSM 2380 / NBRC 103641 / GraBd1) (Pelobacter carbinolicus): argC, N-acetyl-gamma-glutamyl-phosphate reductase (Q3A3B8; by sequence model)
- Teredinibacter turnerae (strain ATCC 39867 / T7901): argC, N-acetyl-gamma-glutamyl-phosphate reductase (C5BP49; by sequence model)
- Thermoanaerobacter pseudethanolicus (strain ATCC 33223 / 39E) (Clostridium thermohydrosulfuricum): argC, N-acetyl-gamma-glutamyl-phosphate reductase (B0KBV9; by sequence model)
- Thermoanaerobacter sp. (strain X514): argC, N-acetyl-gamma-glutamyl-phosphate reductase (B0K4D2; by sequence model)
- Thermobifida fusca (strain YX): argC, N-acetyl-gamma-glutamyl-phosphate reductase (Q47N79; by sequence model)
- Thermosynechococcus vestitus (strain NIES-2133 / IAM M-273 / BP-1): argC, N-acetyl-gamma-glutamyl-phosphate reductase (P59312; by sequence model)
- Thermotoga maritima (strain ATCC 43589 / DSM 3109 / JCM 10099 / NBRC 100826 / MSB8): argC, N-acetyl-gamma-glutamyl-phosphate reductase (Q9X2A2; by sequence model)
- Thermotoga neapolitana (strain ATCC 49049 / DSM 4359 / NBRC 107923 / NS-E): argC, N-acetyl-gamma-glutamyl-phosphate reductase (Q9Z4S2; by sequence model)
- Thermotoga petrophila (strain ATCC BAA-488 / DSM 13995 / JCM 10881 / RKU-1): argC, N-acetyl-gamma-glutamyl-phosphate reductase (A5ILL3; by sequence model)
- Thermotoga sp. (strain RQ2): argC, N-acetyl-gamma-glutamyl-phosphate reductase (B1LAP2; by sequence model)
- Thermus thermophilus (strain ATCC BAA-163 / DSM 7039 / HB27): argC, N-acetyl-gamma-glutamyl-phosphate reductase (P96136; by sequence model)
- Thioalkalivibrio sulfidiphilus (strain HL-EbGR7): argC, N-acetyl-gamma-glutamyl-phosphate reductase (B8GLD4; by sequence model)
- Thiobacillus denitrificans (strain ATCC 25259 / T1): argC, N-acetyl-gamma-glutamyl-phosphate reductase (Q3SF19; by sequence model)
- Tolumonas auensis (strain DSM 9187 / NBRC 110442 / TA 4): argC, N-acetyl-gamma-glutamyl-phosphate reductase (C4L7S5; by sequence model)
- Trichodesmium erythraeum (strain IMS101): argC, N-acetyl-gamma-glutamyl-phosphate reductase (Q110V5; by sequence model)
- Trichormus variabilis (strain ATCC 29413 / PCC 7937) (Anabaena variabilis): argC, N-acetyl-gamma-glutamyl-phosphate reductase (Q3MG30; by sequence model)
- Vesicomyosocius okutanii subsp. Calyptogena okutanii (strain HA): argC, N-acetyl-gamma-glutamyl-phosphate reductase (A5CVH0; by sequence model)
- Vibrio cholerae serotype O1 (strain ATCC 39315 / El Tor Inaba N16961): argC, N-acetyl-gamma-glutamyl-phosphate reductase (Q9KNT6; by sequence model)
- Vibrio parahaemolyticus serotype O3:K6 (strain RIMD 2210633): argC, N-acetyl-gamma-glutamyl-phosphate reductase (Q87L55; by sequence model)
- Vibrio vulnificus (strain CMCP6): argC, N-acetyl-gamma-glutamyl-phosphate reductase (P59313; by sequence model)
- Vibrio vulnificus (strain YJ016): argC, N-acetyl-gamma-glutamyl-phosphate reductase (Q7MH70; by sequence model)
- Wolinella succinogenes (strain ATCC 29543 / DSM 1740 / CCUG 13145 / JCM 31913 / LMG 7466 / NCTC 11488 / FDC 602W) (Vibrio succinogenes): argC, N-acetyl-gamma-glutamyl-phosphate reductase (Q7M7U1; by sequence model)
- Xanthomonas campestris pv. campestris (strain 8004): argC, N-acetyl-gamma-glutamyl-phosphate reductase (Q4UVI5; by sequence model)
- Xanthomonas campestris pv. campestris (strain ATCC 33913 / DSM 3586 / NCPPB 528 / LMG 568 / P 25): argC, N-acetyl-gamma-glutamyl-phosphate reductase (Q8P8J8; by sequence model)
- Xanthomonas campestris pv. campestris (strain B100): argC, N-acetyl-gamma-glutamyl-phosphate reductase (B0RS54; by sequence model)
- Xanthomonas citri pv. citri (strain 306): argC, N-acetyl-gamma-glutamyl-phosphate reductase (Q8PK31; by sequence model)
- Xanthomonas euvesicatoria pv. vesicatoria (strain 85-10) (Xanthomonas campestris pv. vesicatoria): argC, N-acetyl-gamma-glutamyl-phosphate reductase (Q3BSI7; by sequence model)
- Xanthomonas oryzae pv. oryzae (strain MAFF 311018): argC, N-acetyl-gamma-glutamyl-phosphate reductase (Q2P2F6; by sequence model)
- Xylella fastidiosa (strain 9a5c): argC, N-acetyl-gamma-glutamyl-phosphate reductase (Q9PEM6; by sequence model)
- Xylella fastidiosa (strain M23): argC, N-acetyl-gamma-glutamyl-phosphate reductase (B2I7K9; by sequence model)
- Xylella fastidiosa (strain Temecula1 / ATCC 700964): argC, N-acetyl-gamma-glutamyl-phosphate reductase (Q87EL1; by sequence model)
- Yersinia pestis: argC, N-acetyl-gamma-glutamyl-phosphate reductase (Q8ZA86; by sequence model)
- Yersinia pseudotuberculosis serotype I (strain IP32953): argC, N-acetyl-gamma-glutamyl-phosphate reductase (Q66G72; by sequence model)

Literature: PMID:13863980, PMID:5325238, PMID:17316682
